Organism: Stutzerimonas stutzeri (strain A1501) (Pseudomonas stutzeri)

Sub-pathway: L-arginine from L-ornithine and carbamoyl phosphate
Step 2 of 3: Argininosuccinate synthase, gene argG (PST_1203), UniProt A4VIU7, EC 6.3.4.5
  L-citrulline + L-aspartate + ATP = 2-(N(omega)-L-arginino)succinate + AMP + diphosphate + H(+) [RHEA:10932]
  Location: Cytoplasm
  Evidence for the pathway: by sequence model
Step 3 of 3: Argininosuccinate lyase, gene argH (PST_0521), UniProt A4VGX6, EC 4.3.2.1
  2-(N(omega)-L-arginino)succinate = fumarate + L-arginine [RHEA:24020]
  Location: Cytoplasm
  Evidence for the pathway: by sequence model

Sub-pathway: N(2)-acetyl-L-ornithine from L-glutamate
Step 2 of 4: Acetylglutamate kinase, gene argB (PST_0469), UniProt A4VGS4, EC 2.7.2.8
  N-acetyl-L-glutamate + ATP = N-acetyl-L-glutamyl 5-phosphate + ADP [RHEA:14629]
  Location: Cytoplasm
  Evidence for the pathway: by sequence model

Pathway: L-arginine biosynthesis (amino-acid biosynthesis) in Stutzerimonas stutzeri (strain A1501) (Pseudomonas stutzeri).
